Regulation of heart rate enabled by chd7 Drer
Organism: Danio rerio
Type: Gene Ontology causal activity model
Gene products: chd7, phox2ba

Activities:
1. activity of chd7 [mutant phenotype: PMID 37239446]
   is causally upstream of or within regulation of heart rate [mutant phenotype: PMID 37239446]

2. activity of phox2ba [mutant phenotype: PMID 37239446]
   is causally upstream of or within regulation of heart rate [mutant phenotype: PMID 37239446]

3. activity of chd7 [mutant phenotype: PMID 37239446]
   is causally upstream of or within thigmotaxis [mutant phenotype: PMID 37239446]